Branched-Chain Amino Acid Biosynthesis

A scenario is the conversion of a defined substrate into a defined product. Each reaction list is pooled over the scenarios named above it and their alternative paths, so a single conversion may use only some of its reactions.

Scenario: Oxoisovalerate to Leucine (2 paths)
  L-Threonine => NH3 + 2-Oxobutyrate (EC 4.3.1.19)
  2-Oxobutyrate + 2-Hydroxyethyl-ThPP <=> TPP + 2-Aceto-2-hydroxybutanoate (EC 2.2.1.6)
  2-Aceto-2-hydroxybutanoate <=> (R)-3-Hydroxy-3-methyl-2-oxopentanoate (EC 1.1.1.86, 5.4.99.3)
  NADP + 2,3-Dihydroxy-3-methylvalerate <=> NADPH + H+ + (R)-3-Hydroxy-3-methyl-2-oxopentanoate (EC 1.1.1.86)
  H2O + NAD + L-Leucine <=> NADH + NH3 + H+ + 4MOP (EC 1.4.1.9)
  2-Oxoglutarate + L-Leucine <=> L-Glutamate + 4MOP (EC 2.6.1.42, 2.6.1.6, 2.6.1.67)
  2-Oxoglutarate + L-Valine <=> L-Glutamate + 3-Methyl-2-oxobutanoate (EC 2.6.1.42, 2.6.1.6)
  CoA + H+ + 2-Isopropylmalate <=> H2O + Acetyl-CoA + 3-Methyl-2-oxobutanoate (EC 2.3.3.13, 4.1.3.12)
  H2O + NAD + L-Valine <=> NADH + NH3 + H+ + 3-Methyl-2-oxobutanoate (EC 1.4.1.-, 1.4.1.23, 1.4.1.9)
  Pyruvate + L-Valine <=> L-Alanine + 3-Methyl-2-oxobutanoate (EC 2.6.1.66)
  H2O + NAD + L-Isoleucine <=> NADH + NH3 + H+ + 3MOP (EC 1.4.1.9)
  2-Oxoglutarate + L-Isoleucine <=> L-Glutamate + 3MOP (EC 2.6.1.42)
  2-Isopropylmalate <=> H2O + 2-Isopropylmaleate (EC 4.2.1.33)
  3-Isopropylmalate <=> H2O + 2-Isopropylmaleate (EC 4.2.1.33)
  NAD + 3-Isopropylmalate <=> NADH + H+ + 2-isopropyl-3-oxosuccinate (EC 1.1.1.85)
  H+ + 2-isopropyl-3-oxosuccinate => CO2 + 4MOP
  NADP + 2,3-Dihydroxy-isovalerate <=> NADPH + H+ + 2-Oxo-3-hydroxyisovalerate (EC 1.1.1.86)
  (S)-2-Acetolactate <=> 2-Oxo-3-hydroxyisovalerate (EC 1.1.1.86, 5.4.99.3)
  2,3-Dihydroxy-3-methylvalerate => H2O + 3MOP (EC 4.2.1.9)
  (R)-2,3-Dihydroxy-3-methylbutanoate => H2O + 3-Methyl-2-oxobutanoate (EC 4.2.1.9)
  CO2 + 2-Hydroxyethyl-ThPP <=> Pyruvate + TPP + H+ (EC 1.2.4.1, 2.2.1.6, 4.1.1.1)
  TPP + (S)-2-Acetolactate <=> Pyruvate + 2-Hydroxyethyl-ThPP (EC 2.2.1.6)

Scenarios: Oxoisovalerate to Valine (3 paths); Pyruvate to Oxoisovalerate; Threonine and Pyruvate to Isoleucine (2 paths)
  L-Threonine => NH3 + 2-Oxobutyrate (EC 4.3.1.19)
  2-Oxobutyrate + 2-Hydroxyethyl-ThPP <=> TPP + 2-Aceto-2-hydroxybutanoate (EC 2.2.1.6)
  2-Aceto-2-hydroxybutanoate <=> (R)-3-Hydroxy-3-methyl-2-oxopentanoate (EC 1.1.1.86, 5.4.99.3)
  NADP + 2,3-Dihydroxy-3-methylvalerate <=> NADPH + H+ + (R)-3-Hydroxy-3-methyl-2-oxopentanoate (EC 1.1.1.86)
  H2O + NAD + L-Leucine <=> NADH + NH3 + H+ + 4MOP (EC 1.4.1.9)
  2-Oxoglutarate + L-Leucine <=> L-Glutamate + 4MOP (EC 2.6.1.42, 2.6.1.6, 2.6.1.67)
  2-Oxoglutarate + L-Valine <=> L-Glutamate + 3-Methyl-2-oxobutanoate (EC 2.6.1.42, 2.6.1.6)
  CoA + H+ + 2-Isopropylmalate <=> H2O + Acetyl-CoA + 3-Methyl-2-oxobutanoate (EC 2.3.3.13, 4.1.3.12)
  H2O + NAD + L-Valine <=> NADH + NH3 + H+ + 3-Methyl-2-oxobutanoate (EC 1.4.1.-, 1.4.1.23, 1.4.1.9)
  Pyruvate + L-Valine <=> L-Alanine + 3-Methyl-2-oxobutanoate (EC 2.6.1.66)
  H2O + NAD + L-Isoleucine <=> NADH + NH3 + H+ + 3MOP (EC 1.4.1.9)
  2-Oxoglutarate + L-Isoleucine <=> L-Glutamate + 3MOP (EC 2.6.1.42)
  2-Isopropylmalate <=> H2O + 2-Isopropylmaleate (EC 4.2.1.33)
  3-Isopropylmalate <=> H2O + 2-Isopropylmaleate (EC 4.2.1.33)
  NAD + 3-Isopropylmalate <=> NADH + H+ + 2-isopropyl-3-oxosuccinate (EC 1.1.1.85)
  NADP + 2,3-Dihydroxy-isovalerate <=> NADPH + H+ + 2-Oxo-3-hydroxyisovalerate (EC 1.1.1.86)
  (S)-2-Acetolactate <=> 2-Oxo-3-hydroxyisovalerate (EC 1.1.1.86, 5.4.99.3)
  2,3-Dihydroxy-3-methylvalerate => H2O + 3MOP (EC 4.2.1.9)
  (R)-2,3-Dihydroxy-3-methylbutanoate => H2O + 3-Methyl-2-oxobutanoate (EC 4.2.1.9)
  CO2 + 2-Hydroxyethyl-ThPP <=> Pyruvate + TPP + H+ (EC 1.2.4.1, 2.2.1.6, 4.1.1.1)
  TPP + (S)-2-Acetolactate <=> Pyruvate + 2-Hydroxyethyl-ThPP (EC 2.2.1.6)